MNXR185860: phylloquinone omega-hydroxylase

Reaction: phylloquinone (MNXM1364296) + 3 Reduced flavin (MNXM728242) + 3 O2 (MNXM735438) = 3 Flavin (MNXM729101) + omega-carboxyphylloquinone (MNXM819054) + 4 H2O (WATER)
Not balanced or not checked.
Compounds:
- phylloquinone (MNXM1364296; chebi:18067), C31H46O2, charge 0, SMILES CC1=C(C/C=C(\C)CCC[C@H](C)CCC[C@H](C)CCCC(C)C)C(=O)C2=C(C=CC=C2)C1=O
- Reduced flavin (MNXM728242; seedM:cpd21035), C12H11N4O2*, charge 0, SMILES [*]N1C2=CC(C)=C(C)C=C2NC2C(=O)NC(=O)N=C21
- O2 (MNXM735438; chebi:15379), O2, charge 0, SMILES O=O
- Flavin (MNXM729101; seedM:cpd11630), C12H9N4O2*, charge 0, SMILES [*]N1C2=CC(C)=C(C)C=C2N=C2C(=O)NC(=O)N=C21
- omega-carboxyphylloquinone (MNXM819054; metacycM:CPD-21320), C31H43O4, charge -1, SMILES CC1=C(C/C=C(\C)CCCC(C)CCCC(C)CCCC(C)C(=O)[O-])C(=O)C2=C(C=CC=C2)C1=O
- H2O (WATER; mnx:WATER), H2O, charge 0, SMILES [H]O[H]
EC numbers: 1.14.14.78 (phylloquinone omega-hydroxylase)

The same reaction in each source database:
- ModelSEED rxn44665: 3 O2 + Vitamin K1 + 3 Reduced flavin = 4 H2O + 4 H+ + 3 Flavin + omega-carboxyphylloquinone
